# galactitol PTS system EIIC component
KEGG ortholog K02775
Symbol: gatC, sgcC

Reactions catalysed
- Galactitol + Protein N(pi)-phospho-L-histidine <=> Galactitol 1-phosphate + Protein histidine (R05570)

Pathways
- Galactose metabolism (map00052)
- Metabolic pathways (map01100)
- Phosphotransferase system (PTS) (map02060)

Functional classification
- KEGG Orthology (KO) > Brite Hierarchies > Protein families: signaling and cellular processes > Transporters
- Transporters > Phosphotransferase system (PTS) > Enzyme II > Galactitol-specific II component

Genes in model organisms
- Escherichia coli K-12 MG1655: sgcC

Cross-references
- COG: COG3775
- GO: 0008982 0090584
- TC: 4.A.5.1

References
- Nobelmann B and Lengeler JW. Molecular analysis of the gat genes from Escherichia coli and of their roles in galactitol transport and metabolism. J Bacteriol 178:6790-5 (1996) PMID:8955298
